Caption: The data set containing gene identifiers and corresponding fold changes and p-values generated from one-way ANOVA analysis in Partek Genomic Suite Software was uploaded into the web-delivered IPA application. Each gene identifier was mapped to its corresponding gene object in the Ingenuity Pathway Knowledge Base. The data set was mined with the IPA library to extract information of the canonical VDR/RXR activation pathway, and networks were generated by using IPA graphical representations of the molecular relationships between genes and gene products. Red color represent genes that are upregulated; grey: genes from the dataset that did not pass the analysis cutoffs; white: genes from the Ingenuity Pathway Knowledge Base that are not part of the dataset.
Paper: Differential expression of vitamin D associated genes in the aorta of coronary artery disease patients with and without rheumatoid arthritis. Ingvild Oma, et al. PLoS One. 2018;13(8):e0202346. PMC6107153, F1
Pathway figure: Differential expression of vitamin D associated genes in the aorta of coronary artery disease patients with and without rheumatoid arthritis
